Enolase 2 (gene ENO2, UniProt Q9LEI9, HMDBP13216); also called 2-phospho-D-glycerate hydro-lyase 2, 2-phosphoglycerate dehydratase 2

Organism: Hevea brasiliensis
EC: 4.2.1.11
Domains: Enolase_C (PF00113), Enolase_N (PF03952)

Pathways:
glycolysis

Gene Ontology:
Biological process: glycolysis
Cellular component: phosphopyruvate hydratase complex
Molecular function: magnesium ion binding; phosphopyruvate hydratase activity

References:
PMID 11106410